Pathway figure: General view of the small RNA pathways in plants
Paper: MicroRNAs play critical roles during plant development and in response to abiotic stresses. Júlio César de Lima, et al. Genet Mol Biol. 2012 Dec;35(4 Suppl):1069-1077. PMC3571433, F1

Caption: General view of the small RNA pathways in plants. Cis/Trans-Acting small interfering RNAs (TAS) Pathway: A TAS gene is transcribed by RNA Pol II into a TAS precursor, later this precursor is recognized by a complementary siRNA and sliced by Argonaute (AGO) proteins into small RNA which serves as a template for RNA Dependent RNA Polymerases (RDR) to make dsRNAs. This siRNA duplex originated by Dicer-Like directs cleavage of the TAS precursor in cis, or another target mRNAs in trans. MicroRNA Pathway: A MIR gene, usually located in intergenic or intronic region, is transcribed by RNA Pol II into a precursor RNA named pri-microRNA, which is stabilized and cleaved by a protein complex composed by Dicer-like proteins (DCL) and Hyponastic Leaves (HYL) into a pre-microRNA which is further processed by the same complex plus Serrate (SE) into a mature microRNA. The HUA Enhancer (HEN) methylates the resulting mature microRNA form in the 2’-hydroxy termini of both strands. This methylated mature form is exported to cytoplasm through HASTY protein (HST). Once in the cytoplasm, AGO proteins recognize one strand of the mature microRNA and direct it to the target gene. Later, the AGO can induce the slicing of mRNA target or repress the translation complex. The other microRNA strand is directed to the Exosome and degraded by Small RNA Degrading Nuclease (SDN). Natural Acting Small RNAs (NAT) Pathway: Overlapping genes can be transcribed by RNA Pol II, resulting in a NAT precursor complementary to an siRNA, which serves as a template to the RDR proteins. The DCL protein cleaves this double-stranded precursor into dsRNAs, which are exported to the cytosol by HST protein. The NAT-siRNAs loaded into AGO complexes induce mRNA degradation in the same way as for microRNA pathway.
